MNXR193862: reaction in the MetaNetX namespace

Reaction: (3-amino-4-hydroxyphenyl)arsonous acid = (3-amino-4-hydroxyphenyl)arsonate
Not balanced or not checked.
Compounds:
- (3-amino-4-hydroxyphenyl)arsonous acid (MNXM1132872; metacycM:CPD-24365), C6H8AsNO3, charge 0, SMILES NC1=C(O)C=CC([As](O)O)=C1
- (3-amino-4-hydroxyphenyl)arsonate (MNXM1132880; metacycM:CPD-24374), C6H7AsNO4, charge -1, SMILES NC1=C(O)C=CC([As](=O)([O-])O)=C1

The same reaction in each source database:
- MetaCyc RXN-22374: (3-amino-4-hydroxyphenyl)arsonate => (3-amino-4-hydroxyphenyl)arsonous acid
